Target: UGT1A6
Organism: Homo sapiens
Identifier: P19224
Protein name: UDP-glucuronosyltransferase 1A6

Regulation collected from pathway and interaction resources:
- HNF4A (Hepatocyte nuclear factor 4-alpha) acts on UGT1A6 [SPIKE; PMID 17965524]
- Signalling regulators without a cited paper, each activates UGT1A6: CREB1, FOS, FXYD2, JUN, NFE2L2 [Wang]
- AHR (Aryl hydrocarbon receptor) induces transcription of UGT1A6 [DoRothEA-A, ExTRI, GEREDB, HTRI, HTRIdb, NTNU.Curated, Pavlidis2021, TRRUST, DoRothEA confidence A; PMID 11368516, 19525444, 19831498, 8068691, 9466822, 9762354]
- HNF1A (Hepatocyte nuclear factor 1-alpha) induces transcription of UGT1A6 [DoRothEA-A, ExTRI, GEREDB, HOCOMOCO, JASPAR, NTNU.Curated, ORegAnno, PAZAR, TFactS, DoRothEA confidence A; PMID 11544200, 12946651, 15933209, 16399343]
- ARNT (Aryl hydrocarbon receptor nuclear translocator) induces transcription of UGT1A6 [DoRothEA-A, HTRI, HTRIdb, TRRUST, DoRothEA confidence A; PMID 20854796, 9466822]
- SP1 (Transcription factor Sp1) induces transcription of UGT1A6 [DoRothEA-A, ORegAnno, PAZAR, DoRothEA confidence A; PMID 11544200, 15933209]
- NR0B2 (Nuclear receptor subfamily 0 group B member 2) represses transcription of UGT1A6 [ExTRI, GEREDB, NTNU.Curated; PMID 11368516]
- Transcription factors without a cited paper, each regulates transcription of UGT1A6: HNF4A [PAZAR, TFe, DoRothEA confidence A]

Intercellular roles and location: intracellular, transmembrane